Compound: 6-Acetylmorphine
KEGG compound C11781
Also called: 6-O-Monoacetylmorphine

## Properties
Formula: C19H21NO4
Exact mass: 327.1471
Mol weight: 327.37

## Cross-references
CAS: 2784-73-8
PubChem: 13945
NIKKAJI: J330.682H
